ferulate degradation (MetaCyc pathway; reactions matched in BKMS-react)

1. 4-hydroxy-3-methoxyphenyl-beta-hydroxypropanoyl-CoA = feruloyl-CoA + H2O
   enzyme: feruloyl-CoA hydratase/lyase (EC 4.1.2.61); trans-feruloyl-CoA hydratase (EC 4.2.1.101)
   note: the first step of two-step reaction (see R12566, R05772+R05773); natural substrates
   ids: KEGG R05772; MetaCyc 4.2.1.101-RXN; BRENDA BR22824
2. 3-hydroxy-3-(4-hydroxy-3-methoxyphenyl)propanoyl-CoA = vanillin + acetyl-CoA
   enzyme: vanillin synthase (EC 4.1.2.41); feruloyl-CoA hydratase/lyase (EC 4.1.2.61)
   note: the second step of two-step reaction (see R12566, R05772+R05773); natural substrates
   ids: KEGG R05773; MetaCyc 4.1.2.41-RXN; BRENDA BR29122
3. ATP + ferulate + CoA = AMP + diphosphate + feruloyl-CoA
   enzyme: 4-coumarate-CoA ligase (EC 6.2.1.12) [Arabidopsis thaliana 4CL1, 4CL2, 4CL3, 4CL4, 4CLL1, 4CLL2, 4CLL3, 4CLL6, 4CLL8]; trans-feruloyl-CoA synthase (EC 6.2.1.34) [Arabidopsis thaliana 4CL1, 4CL3, 4CL4]
   note: natural substrates
   ids: KEGG R02194; MetaCyc 6.2.1.34-RXN; SABIO-RK 2167; BRENDA BS27
Gene names in square brackets are Swiss-Prot proteins with that EC number.